TBR1 (Homo sapiens): relations recorded in Comparative Toxicogenomics Database
This database curates links between chemicals and genes. Its gene-to-gene pairs are inferred by rule, often only because both genes are linked to the same chemical, so the cited papers may not show a direct effect.

TBR1 has its state changed by OGA.
TBR1 is affected by (-)-epigallocatechin 3-gallate [PMID 22079256]; 4,4'-sulfonyldiphenol [PMID 31601247]; Arsenic [PMID 21291286]; Licochalcone B [PMID 33647349]; S-(1,2-dichlorovinyl)-L-cysteine [PMID 35811015]; aflatoxin B1 [PMID 27153756]; all-trans-retinoic acid [PMID 17045167]; amosite asbestos [PMID 29626692]; aristolochic acid A [PMID 33212167]; benzo[a]pyrene [PMID 27901495]; bisphenol A [PMID 31601247]; crocidolite asbestos [PMID 29626692]; enzyme inhibitor [PMID 23301498]; lipopolysaccharide [PMID 35811015]; methylmercury chloride [PMID 33831500]; paracetamol [PMID 26690555]; pentanal [PMID 26079696]; potassium chromate [PMID 22079256]; testosterone [PMID 33359661].